A biochemical reaction

[Equation]
UDP-D-glucose + D-Fructose <=> Sucrose + UDP

[Compounds]
  D-Fructose (C00095, C6H12O6)

Name of this reaction: UDP-glucose:D-fructose 2-alpha-D-glucosyltransferase
KEGG reaction R06036

[Enzymes]
  sucrose synthase (EC 2.4.1.13)

[Comment]
  Same as: R00806
